HsiA2 (hsiA2, PA1656)

Organism: Pseudomonas aeruginosa PAO1
Location: Cytoplasmic
General function: protein secretion by the type VI secretion system